Reaction: 3-hydroxy-heptanoyl-CoA = (2E)-heptenoyl-CoA + H2O
Mass and charge balanced.
Compounds:
- 3-hydroxy-heptanoyl-CoA (MNXM1101959; metacycM:CPD-15659), C28H44N7O18P3S, charge -4, SMILES CCCCC(O)CC(=O)SCCNC(=O)CCNC(=O)[C@H](O)C(C)(C)COP(=O)([O-])OP(=O)([O-])OC[C@H]1O[C@@H](N2C=NC3=C2N=CN=C3N)[C@H](O)[C@@H]1OP(=O)([O-])[O-]
- (2E)-heptenoyl-CoA (MNXM744515; chebi:166980), C28H42N7O17P3S, charge -4, SMILES CCCC/C=C/C(=O)SCCNC(=O)CCNC(=O)[C@H](O)C(C)(C)COP(=O)([O-])OP(=O)([O-])OC[C@H]1O[C@@H](N2C=NC3=C2N=CN=C3N)[C@H](O)[C@@H]1OP(=O)([O-])[O-]
- H2O (WATER; mnx:WATER), H2O, charge 0, SMILES [H]O[H]

The same reaction in each source database:
- BiGG: 3-Hydroxyheptanoyl Coenzyme A = H2O H2O + (2E)-Heptenoyl Coenzyme A

Names: Enoyl Coenzyme A Hydratase

Source identifiers: BiGG HMR_3199
MetaNetX MNXR158647
